Organism: Homo sapiens

Regulation collected from pathway and interaction resources:
FOS (Protein c-Fos) regulates transcription of [this gene product] [ENCODE-proximal, PAZAR, ReMap, DoRothEA confidence B; PMID 20139302]
FOXP3 (Forkhead box protein P3) regulates transcription of [this gene product] [HTRIdb; PMID 20554955]
hsa-miR-18b-5p targets the mRNA of [this gene product] [miRTarBase; PMID 23496901]
Binding partners, no direction known: AGO1 [DIP, HINT, IntAct, Lit-BM-17; PMID 17891150, 19383768, 24043833, 35271311, 19470757, 24778252]; PABPC1 [ELM, HINT, IntAct; PMID 21063388, 21981923]; UBQLN4 [HPRD, SPIKE; PMID 16713569, 17145710]

Intercellular roles and location: intracellular

Target: TNRC6B
Identifier: Q9UPQ9
Protein name: Trinucleotide repeat-containing gene 6B protein